Relations of Homo sapiens TPH2 in HumanCyc, through Pathway Commons
These relations were computed from reaction records, so a cited paper may support only one of the underlying steps.

TPH2 catalyses a step that follows the step catalysed by QDPR [PMID 3033643, 8262916, 10727395, 10872454, 12379098, 12511643 and 1 more]; SLC3A2 [PMID 12511643, 19816759]; SLC7A5 [PMID 10727395, 12379098, 12511643, 14770309, 14770310, 19816759]; SLC7A8 [PMID 12511643, 19816759].
TPH2 catalyses a step that precedes the step catalysed by PCBD1 [PMID 7744010, 8352282, 8444860, 10727395, 10872454, 12379098 and 2 more]; PCBD2 [PMID 11980910, 12511643, 19816759].